MNXR129629: serine-type D-Ala-D-Ala carboxypeptidase

Reaction: D-alanine + Nalpha,Nepsilon-diacetyl-L-Lys-D-Ala = Nalpha,Nepsilon-Diacetyl-L-Lys-D-Ala-D-Ala + H2O
Not balanced or not checked.
Compounds:
- D-alanine (MNXM1105731; chebi:57416), C3H7NO2, charge 0, SMILES C[C@@H]([NH3+])C(=O)[O-]
- Nalpha,Nepsilon-diacetyl-L-Lys-D-Ala (MNXM168658; sabiorkM:25208)
- Nalpha,Nepsilon-Diacetyl-L-Lys-D-Ala-D-Ala (MNXM1369050; sabiorkM:25221), C16H28N4O6, charge 0, SMILES CC(O)=NCCCCC(N=C(C)O)C(O)=NC(C)C(O)=NC(C)C(=O)O
- H2O (WATER; mnx:WATER), H2O, charge 0, SMILES [H]O[H]
EC numbers: 3.4.16.4 (serine-type D-Ala-D-Ala carboxypeptidase)

The same reaction in each source database:
- SABIO-RK 10339: H2O + Nalpha,Nepsilon-Diacetyl-L-Lys-D-Ala-D-Ala = D-Alanine + Nalpha,Nepsilon-diacetyl-L-Lys-D-Ala
